Pathway figure: Functions of tetraspanins in liver cancer
Paper: Tetraspanins in digestive‑system cancers: Expression, function and therapeutic potential (Review). Kexin Chen, et al. Mol Med Rep. 2024 Nov;30(5). PMC11411235, F3
Automatic matches of the figure's words to Homo sapiens gene names (unchecked): TSPAN15, TSPAN31, CDK4, TSPAN8, TSPAN5, TSPAN1, ADAM12, CDH1, TSPAN7, GSK3B, MMP9

Caption: Functions of tetraspanins in liver cancer. (A) Tetraspanins promoting HCC progression: (a) TSPAN15 enhances ERK phosphorylation and ADAM10 secretion, controls CTGF expression and secretion and promotes HCC cell proliferation. (b) miR-135b targets TSPAN31, increasing CDK4 protein levels, which promotes HCC cell invasion and migration. (c) TSPAN8 promotes HCC cell metastasis by inducing ADAM12. (d) TSPAN24/CD151 induces metastasis through integrin β1, induces MMP9 expression, promotes cancer cell migration and contributes to angiogenesis and HCC metastasis. (e) TSPAN30/CD63 activates the TGF-β and FAK-Akt signaling pathways by binding to TIMP-1, promoting HCC cell migration and survival. (f) TSPAN5 activation of Notch signaling enhances EMT-promoted metastasis in tumor cells. (g) TSPAN1 regulates HCC cell proliferation by targeting the PI3K/Akt pathway. (B) Tetraspanins suppressing HCC progression: (a) TSPAN27 binds to integrins and E-cadherin, affecting the invasive and metastatic potential of HCC cells. (b) TSPAN29/CD9 blocks the activation of JNK and c-JUN, leading to the inhibition of HCC cell proliferation in vitro. (c) TSPAN7/CD231 upregulation suppresses the growth of HCC cells. HCC, hepatocellular carcinoma; TSPAN, tetraspanin; ADAM10/12, ADAM metalloproteinase 10/12; CTGF, connective tissue growth factor; miR, microRNA; CDK, cyclin-dependent kinase; MMP, matrix metalloproteinase; FAK, focal adhesion kinase; TIMP-1, tissue inhibitors of metalloproteinase-1; EMT, epithelial-mesenchymal transition; JNK, c-JUN N-terminal kinase
